Regulon: exuR regulon
Species: Escherichia coli str. K-12 substr. MG1655
Database: Abasy Atlas
Regulator gene: b3094, DNA-binding transcriptional repressor ExuR

Repressed targets (9):
- exuT (b3093), hexuronate transporter: weak evidence
- lgoR (b4357), predicted DNA-binding transcriptional regulator: strong evidence
- uxuA (b4322), D-mannonate dehydratase: strong evidence
- exuR (b3094), ExuR DNA-binding transcriptional repressor: strong evidence
- uxuR (b4324), UxuR DNA-binding transcriptional repressor: weak evidence
- uxaA (b3091), D-altronate dehydratase: weak evidence
- uxaB (b1521), altronate oxidoreductase: weak evidence
- uxaC (b3092), D-glucuronate isomerase/D-galacturonate isomerase: weak evidence
- uxuB (b4323), D-mannonate oxidoreductase: strong evidence
